Pathway figure: Network Pharmacology/Metabolomics-Based Validation of AMPK and PI3K/AKT Signaling Pathway as a Central Role of Shengqi Fuzheng Injection Regulation of Mitochondrial Dysfunction in Cancer-Related Fatigue
Paper: Network Pharmacology/Metabolomics-Based Validation of AMPK and PI3K/AKT Signaling Pathway as a Central Role of Shengqi Fuzheng Injection Regulation of Mitochondrial Dysfunction in Cancer-Related Fatigue. Wei Guo, et al. Oxid Med Cell Longev. 2021;2021:5556212. PMC8302405, F6
Possible Homo sapiens genes, matched automatically to the figure's text: DES, KL, OAP, TAM, FER, SP1, FAS, MAL, NOG, TH
Possible Mus musculus genes, matched automatically to the figure's text: fa, Des, Kl, cy, Fer, Spl, Sp1, Od, da, Om, Fas, Mal, Ad, Nog, Th, ag, cla

Caption: Suggested KEGG signaling pathways for AMPK and P13K/AKT. (a) KEGG pathway suggesting various targets in the AMPK signaling that were tightly associated with the SFI pharmacological action. The red rectangle nodes represent the most significant genes or biological pathways associated with SFI pharmacological actions. (b) KEGG pathway suggesting various targets in PI3K/AKT signaling that are tightly associated with SFI pharmacological action. The blue rectangle nodes represent the most significant genes or biological pathways associated with the SFI pharmacological action.
